Organism: Mus musculus
Source: CORUM 5.0

Subunits:
1. Rsph1
2. Rsph4a

Complex: Rsph1-Rsph4a complex